A compound

## Properties
Formula: C4H6O2S4
Exact mass: 213.9251
Mol weight: 214.3492

## Classification
Pesticides > Obsolete pesticides > Herbicides > Others

This compound is Dimexano.
KEGG compound C19118

## Cross-references
CAS: 1468-37-7
PubChem: 124489790
ChEBI: 82239
